One subsystem of iEK1008, a genome-scale metabolic model of Mycobacterium tuberculosis H37Rv: 7 reactions and 8 genes.

1. Dihydrodipicolinate synthase
   L-Aspartate 4-semialdehyde + Pyruvate -> 2,3-Dihydrodipicolinate + 2 H2O + H+  (cytosol)
   Genes: dapA
   Rhea 14846, 14848; MetaNetX MNXR125801

2. Dihydrodipicolinate reductase (NADPH), EC 1.3.1.26
   2,3-Dihydrodipicolinate + H+ + NADPH -> NADP+ + 2,3,4,5-Tetrahydrodipicolinate  (cytosol)
   Genes: dapB
   MetaNetX MNXR134418

3. Tetrahydrodipicolinate succinylase, EC 2.3.1.117
   H2O + Succinyl-CoA + 2,3,4,5-Tetrahydrodipicolinate -> CoA + N-Succinyl-2-L-amino-6-oxoheptanedioate  (cytosol)
   Genes: dapD
   Rhea 17325, 17327; KEGG R04365; MetaNetX MNXR104806

4. Succinyldiaminopimelate transaminase, EC 2.6.1.17
   2-Oxoglutarate + N-Succinyl-LL-2,6-diaminoheptanedioate <-> L-Glutamate + N-Succinyl-2-L-amino-6-oxoheptanedioate  (cytosol)
   Genes: argD or dapC
   Rhea 11960, 11961; KEGG R04475; MetaNetX MNXR104301

5. Succinyl-diaminopimelate desuccinylase, EC 3.5.1.18
   H2O + N-Succinyl-LL-2,6-diaminoheptanedioate -> LL-2,6-Diaminoheptanedioate + Succinate  (cytosol)
   Genes: dapE
   Rhea 22611, 22608; KEGG R02734; MetaNetX MNXR104300

6. Diaminopimelate epimerase, EC 5.1.1.7
   LL-2,6-Diaminoheptanedioate <-> Meso-2,6-Diaminoheptanedioate  (cytosol)
   Genes: dapF
   Rhea 15396, 15395; KEGG R02735; MetaNetX MNXR97143

7. Diaminopimelate decarboxylase, EC 4.1.1.20
   Meso-2,6-Diaminoheptanedioate + H+ -> CO2 + L-Lysine  (cytosol)
   Genes: lysA
   Rhea 15101, 15104; KEGG R00451; MetaNetX MNXR97141

Subsystem: Threonine and Lysine Metabolism